A compound

## Properties
* Formula: C25H43N8O17P3S
* Exact mass: 852.1680
* Mol weight: 852.64

## Reactions
* this compound <=> Crotonoyl-CoA + Ammonia (R03030, EC 4.3.1.14)
* (S)-5-Amino-3-oxohexanoic acid + Acetyl-CoA <=> this compound + Acetoacetate (R10564, EC 2.3.1.247)

## Pathways
* Lysine degradation (map00310)
* Metabolic pathways (map01100)

## Classification
* Lipids > FA  Fatty acyls > FA07 Fatty esters > FA0705 Fatty acyl CoAs

The compound described above: L-3-Aminobutyryl-CoA
KEGG compound C05231
Also called: L-3-Aminobutanoyl-CoA

## Cross-references
* PubChem: 7627
* LIPIDMAPS: LMFA07050338
* NIKKAJI: J2.755.065G
